spermidine:8-amino-7-oxononanoate aminotransferase
KEGG reaction R13517

## Equation
Spermidine + 8-Amino-7-oxononanoate <=> N-(3-Aminopropyl)-4-aminobutanal + 7,8-Diaminononanoate

## Compounds
  Spermidine (C00315, C7H19N3)
  7,8-Diaminononanoate (C01037, C9H20N2O2)
  8-Amino-7-oxononanoate (C01092, C9H17NO3)
  N-(3-Aminopropyl)-4-aminobutanal (C23055, C7H16N2O)

## Substrate-product pairs
  7,8-Diaminononanoate / 8-Amino-7-oxononanoate (RC00887)

## Pathways
  Biotin metabolism (map00780)
  Metabolic pathways (map01100)

## Enzymes
  spermidine---8-amino-7-oxononanoate transaminase (EC 2.6.1.127)

## Orthologs
  bifunctional dethiobiotin synthetase / spermidine---8-amino-7-oxononanoate transaminase (BIO3-BIO1, K19562): Arabidopsis BIO1
